EC 3.4.15.1: peptidyl-dipeptidase A (BRENDA) (part 8 of 18)
Reaction: release of a C-terminal dipeptide, oligopeptide-/-Xaa-Yaa, when Xaa is not Pro, and Yaa is neither Asp nor Glu. Thus, conversion of angiotensin I to angiotensin II, with increase in vasoconstrictor activity, but no action on angiotensin II
Subunits in Homo sapiens: x * 140000, enzyme from plasma, SDS-PAGE with 7% acryl amide [Ondetti 1982]; x * 165000, SDS-PAGE with 5% acryl amide [Ondetti 1982]; x * 130000, enzyme from lung, SDS-PAGE with 7% acryl amide [Ondetti 1982]; x * 170000, kidney enzyme, SDS-PAGE [Wei 1991]; monomer (1 * 155000, enzyme from kidney and lung, SDS-PAGE in presence of 2-mercaptoethanol) [Stewart 1981]; x * 170000, lung enzyme, SDS-PAGE [Takeuchi 1989]; x * 55000 + x * 65000, SDS-PAGE [Miska 1988]; x * 150000, PAGE under denaturing conditions [Sakharov 1987a]; x * 150000, SDS-PAGE in presence of 2-mercaptoethanol [Sakharov 1987b]; x * 160000, lung and kidney enzyme, SDS-PAGE with or without 1% 2-mercaptoethanol [Ehlers 1986]; x * 170000, kidney, SDS-PAGE of the reduced enzyme [Takada 1981]; monomer (1 * 145000, enzyme in reduced and unreduced samples, SDS-PAGE) [Harris 1981]; x * 140000, SDS-PAGE [Nishimura 1977]; major protein bands of 55000 Da and 65000 Da, and minor protein bands of about 90000 Da and 140000 Da, SDS-PAGE under reducing conditions [Miska 1990]; ACE comprises two homologous domains, that differ in their substrate preferences, overview. Has a similar binding mode like its parent compound lisinopril, but the P2' tryptophan moiety takes a different conformation to that seen in other inhibitors having a tryptophan residue in this position [Watermeyer 2010]; the N- and C-domains of ACE shows a deep active site cleft and a lid region that restrict access of substrates or inhibitors until a conformational change of the enzyme occurs, binding of ACE inhibitors to one domain can alter the other [Erdoes 2010]; isozyme domain structures with N- and C-domains and the HEXXH motif, overview [Guang 2009b]; dimer (the N domain of ACE influences domain shedding and enzyme dimerization, overview. Epitope mapping using monoclonal antibodies directed to the N domain of ACE, overview) [Gordon 2010]; monomer (1 * 138000, calculated from sequence, 1 * 170000, SDS-PAGE) [Lubbe 2022]; the protein seems mostly monomeric in solution, but the dimer is detected in both 2D and 3D cryo-EM reconstruction [Lubbe 2022]
Molecular weight in Homo sapiens: 130000 Da (x * 130000, enzyme from lung, SDS-PAGE with 7% acryl amide) [Ondetti 1982]; 140000 Da (x * 140000, enzyme from plasma, SDS-PAGE with 7% acryl amide) [Ondetti 1982]; 165000 Da (x * 165000, SDS-PAGE with 5% acryl amide) [Ondetti 1982]; 180000 Da [Ondetti 1982]; 290000 Da (enzyme from lung and protstate, gel filtration) [Ondetti 1982]; 170000 Da (x * 170000, kidney enzyme, SDS-PAGE) [Wei 1991]; 155000 Da (enzyme from serum, sucrose density gradient centrifugation) [Stewart 1981]; 330000 Da (enzyme from semen, gel filtration) [Deddish 1996, Depierre 1978]; 170000 Da (x * 170000, lung enzyme, SDS-PAGE) [Takeuchi 1989]; 280000 Da (gel filtration) [Takeuchi 1989]; 55000 Da (x * 55000 + x * 65000, SDS-PAGE) [Miska 1988]; 65000 Da (x * 55000 + x * 65000, SDS-PAGE) [Miska 1988]; 150000 Da (x * 150000, PAGE under denaturing conditions) [Sakharov 1987a]; 150000 Da (x * 150000, SDS-PAGE in presence of 2-mercaptoethanol) [Sakharov 1987b]; 160000 Da (x * 160000, lung and kidney enzyme, SDS-PAGE with or without 1% 2-mercaptoethanol) [Ehlers 1986]; 140000 Da (lung, kidney, blood plasma, seminal plasma, two testicular enzyme forms of MW 90000 Da and 140000 Da are detected, gel filtration) [Lanzillo 1985]; 170000 Da (x * 170000, kidney, SDS-PAGE of the reduced enzyme) [Takada 1981]; 199000 Da (equilibrium sedimentation) [Takada 1981]; 145000 Da (1 * 145000, enzyme in reduced and unreduced samples, SDS-PAGE) [Harris 1981]; 155000 Da (sucrose density gradient ultracentrifugation) [Harris 1981]; 98000 Da (enzyme form III, gel filtration) [Nishimura 1978, Nishimura 1977]; 180000 Da (enzyme form II, gel filtration) [Nishimura 1978, Nishimura 1977]; 290000 Da (enzyme form I, gel filtration) [Nishimura 1978, Nishimura 1977]; 140000 Da (x * 140000, SDS-PAGE) [Nishimura 1977]; 180000 Da (gel filtration) [Miska 1990]; 244000 Da (gel filtration) [Lubbe 2022]
pH optimum in Homo sapiens: 8.5 (recombinant and wild-type enzyme) [Wei 1991]; 6.5 (at 0.1 M NaCl, substrate benzoyl-Gly-Gly-Gly) [Stewart 1981]; 7.6 (at 1.0 mM NaCl, substrate benzoyl-Gly-Gly-Gly) [Stewart 1981]; 7.1 (without Cl-) [Ehlers 1988]; 7.6 (at 400 mM NaCl) [Ehlers 1988]; 7.8 (hydrolysis of benzoyl-Gly-His-Leu) [Sakharov 1987b]; 8.2-8.4 (hydrolysis of hippuryl-His-Leu) [Takada 1981]; 7.3-8 (hydrolysis of hippuryl-His-Leu, borate/sodium carbonate buffer) [Nishimura 1978]; 8.3 (hydrolysis of hippuryl-His-Leu, potassium phosphate buffer, enzyme form I, II, and III) [Lanzillo 1977a]; 8.3 (hydrolysis of hippuryl-His-Leu) [Nishimura 1977]; 7.7-8 [Depierre 1978]; 7 (hydrolysis of o-aminobenzoyl-FRK-(dinitrophenyl)-P-OH) [Araujo 2000]; 6.8 (assay at) [Watermeyer 2010, Jullien 2010]; 8.3 (assay at) [Balti 2010, Bhaskar 2019, Kryukova 2015]; 8.2 (assay at) [Jimsheena 2010, Darewicz 2014]; 6.5 (assay at) [Lo 2013]; 7.5 (assay at) [Masuyer 2014]; 7.4 (assay at) [Hocharoen 2013]
pH range in Homo sapiens: 7.5-9 (pH 7.5: about 40% of maximal activity, pH 9.0: about 75% of maximal activity) [Wei 1991]; 7-9 (about 40% of maximal activity at pH 7.0 and at pH 9.0) [Depierre 1978]
Temperature optimum in Homo sapiens: 25 °C (assay at) [Watermeyer 2010, Jullien 2010]; 37 °C (assay at) [Balti 2010, Jimsheena 2010, Lo 2013, Darewicz 2014, Hocharoen 2013, Bhaskar 2019, Kryukova 2015]
pI in Homo sapiens: 5.1 (lung enzyme) [Kryukova 2015]; 5.2 (kidney enzyme) [Kryukova 2015]
pH stability in Homo sapiens: 4 (rapid inactivation) [Depierre 1978]; 7-10 (highest stability) [Depierre 1978]
Thermal stability in Homo sapiens: 45 °C (5-30 min, stable) [Takada 1981]; 50 °C (10 min, 60% loss of activity) [Takada 1981]; 55 °C (10 min, 80% loss of activity) [Takada 1981]; 50 °C (10 min, enzyme form I and II lose 90% of the hydrolytic activity with hippuryl-His-Leu as substrate, enzyme form III loses 45% of its activity) [Nishimura 1978]; 40 °C (15 min, crude seminal plasma, stable) [Depierre 1978]; 60 °C (15 min, crude seminal plasma, stable) [Depierre 1978]; 70 °C (15 min, complete inactivation) [Depierre 1978]
Stability in Homo sapiens: lyophilized enzyme can be reconstituted but appears subsequently to be less stable [Weare 1982]
Storage in Homo sapiens: -20°C, pH 7.0, 0.01 M KH2PO4/K2HPO4, 0.5 M NaCl, stable for several months [Stewart 1981]; -20°C, 1 mg/ml enzyme, stable for several months [Ryan 1988]; -20°C, 1 mg/ml enzyme in phosphate buffer, stable for 2 months [Weare 1982]
Crystal structure in Homo sapiens: vapour-diffusion hanging-drop method, wild-type and underglycosylated mutant enzymes. The truncated soluble enzyme DELTA1-36, expressed in the presence of the glucosidase-I inhibitor N-butyldeoxynojirimycin, retains the activity of the native enzyme and yields crystals belongining to the orthorhombic P2(1)2(1)2(1) space group. Cell dimensions: a = 56.47 A, b = 84.9 A, c = 144.99 A, alpha = 90°, beta = 90° and gamma = 90° [Gordon 2003]; angiotensin-converting enzyme-lisinopril complex, 2.0 A resolution, vapour diffusion method. The structure provides an opportunity to design domain-selective ACE inhibitors that may exhibit new pharmacological profiles [Natesh 2003]; X-ray crystal structure of tACE and its complex with the inhibitor lisinopril. The structure of tACE is mainly helical with a central cavity or channel that extends for about 30 A into the molecule [Sturrock 2004]; hanging drop method, crystal structure at a resolution of 2.25 A of testis enzyme with the highly C-domain-specific phosphinic inhibitor, RXPA380 [Corradi 2007]; crystal structure of the N domain of human somatic angiotensin I-converting enzyme both in the presence and absence of the antihypertensive drug lisinopril [Corradi 2006]; hanging drop vapour diffusion method, in 10 mM sodium acetate (pH 4.7), 15% PEG 4000, and 0.01 mM ZnSO4, at 16°C [Watermeyer 2008]; purified recombinant mutant tACE-G13 in complex with inhibitor lisW-S, microseeding, 1.45 mg/ml tACE-G13 with 0.250 mM lisW-S over precipitant solution comprising 15% w/v PEG 4000, 0.010 mM ZnSO4, and 10 mM sodium acetate, pH 4.7, 2 weeks, X-ray diffraction structure determination and analysis at 2.3 A resolution, modelling [Watermeyer 2010]; crystal structures of the two catalytic domains of human ACE (N- and C-) in complex with (2S)-2-({3-[hydroxyl (2-phenyl-(1R)-1-{[(benzyloxy) carbonyl]-amino}ethyl)phosphinyl]-2-[(3-phenylisoxazol-5-yl)methyl]-1-oxopropyl}amino)-3-(4-hydroxy-phenyl) propanoic acid and (2R)-2-({3-[hydroxyl (2-phenyl-(1R)-1-{[(benzyloxy) carbonyl]-amino}ethyl)phosphinyl]-2-[(3-phenylisoxazol-5-yl)methyl]-1-oxopropyl}amino)-3-(4-hydroxy-phenyl) propanoic acid are determined to a resolution of 1.91 and 1.85 A, respectively [Masuyer 2014]; crystal structure of human C-domain sACE in complex with two natural peptides, angiotensin II, and with a snake venom inhibitor-bradykinin potentiating peptide (BPPb, a human C-domain specific peptide inhibitor) is shown. The structure of the complex with BPPb reveals molecular interactions in a zinc independent manner. The structure of the C-domain sACE-angiotensin II complex reveals the role of the penultimate Pro residue of angiotensin II in conferring resistance to hydrolysis [Masuyer 2012]
Crystal structure in Homo sapiens: structures of full-length, glycosylated sACE in monomeric and dimeric forms. The N- and C-terminal domains of monomeric sACE are resolved at 3.7 and 4.1A, respectively, the interacting N-terminal domains responsible for dimer formation at 3.8 A. The sACE monomer domains interact and are in an open conformation. The open N-domain active site is primed for substrate binding to the zinc site and the catalytic anchor residues Q259, K489, and Y498. sACE homodimerization occurs via the N-domain and increases flexibility at the allosteric site, formed by three C-terminal loops [Lubbe 2022]
Cloning in Homo sapiens: expression in Chinese hamster ovary cells [Wei 1991]; somatic enzyme form [Corvol 1995]; expression of wild-type enzyme and underglycosylated mutant enzymes in CHO cells [Gordon 2003]; regions of the testis ACE sequence are replaced with the corresponding N-domain sequence. The resultant chimeras C1-163Ndom-ACE, C417-579Ndom-ACE, and C583-623Ndom-ACE are processed to the cell surface of transfected Chinese hamster ovary cells, and are cleaved at the identical site as that of tACE [Woodman 2006]; expression of the N-catalytic domain (residues Ala361 to Gly468) of human somatic angiotensin-I converting enzyme in Escherichia coli. The overexpressed protein is exclusively localized to insoluble inclusion bodies [Vamvakas 2007]; expressed in Chinese hamster ovary cells [Watermeyer 2008]; expressed in 3T3-L1 cells [Kohlstedt 2009]; ACE insertion/deletion genotyping [Bas 2010b]; genotyping of ACE insertion and deletion polymorphisms in the Saudi population from Qassim region, genotyping, allele frequencies, overview [Algasham 2009]; expression of soluble wild-type and mutant enzymes in CHO and HEK-293 cells [Gordon 2010]; recombinantly expressed [Lo 2013]; C-catalytic and N-catalytic domain is expressed in CHO cells [Masuyer 2014]; expression in CHO-K1 cells [Lubbe 2022]
Purification in Homo sapiens: captopril affinity chromatography [Taira 1985]; large scale [Lanzillo 1980]; N-catalytic domain (residues Ala361 to Gly468) of human somatic angiotensin-I converting enzyme expressed in Escherichia coli [Vamvakas 2007]; Sepharose-lisinopril affinity chromatography [Watermeyer 2008]
Application in Homo sapiens: medicine (monoclonal antibodies recognizing the C-terminal domain of human ACE are useful tools for quantification of testicular isoform of angiotensin I-converting enzyme expression on human live and fixed spermatozoa and further adequate analysis of the tACE role in reproduction. The development of adequate quantitative assays of expression of the testicular isoform of angiotensin I-converting enzyme on the surface of ejaculated spermatozoa might be important for further studies about the role of the enzyme in male fertility) [Nikolaeva 2006]; medicine (inhibition of the angiotensin-converting enzyme protects against the progression of several cardiovascular diseases. Because of its dual role in regulating angiotensin II and bradikinin levels, the positive clinical effects of ACE inhibitors are thought to be the consequence of concomitant reductions in the production of angiotensin II and the degradation of bradykinin) [Fleming 2006]; medicine (angioedema provoked by angiotensin-converting enzyme inhibitors. Complement 1 inhibitor is effective in reversing angioedema provoked by angiotensin-converting enzyme inhibitors) [Nielsen 2006]; medicine possible cardioprotective effect of during treatment of American tegumentary leishmaniasis with meglumine antimoniate [Rodrigues 2007]; medicine (combined use of angiotensin-converting enzyme inhibitors and angiotensin receptor blockers improves outcomes in patients with heart failure more than an evidence-based dose of angiotensin-converting enzyme inhibitor alone) [McMurray 2006]; medicine (despite evidence of fetal complications associated with angiotensin-converting enzyme inhibitor use during pregnancy, the number of pregnant women with pregnancy-related ACE inhibitor exposures increases steadily between 1986-2003. Better methods are needed to reduce fetal exposure to potentially teratogenic prescribed medications) [Bowen 2008]; medicine (patients with hypertension due to primary aldosteronism are sometimes placed on angiotensin-converting enzyme inhibitors in accordance with guidelines applying to the general hypertensive population. The authors believe this practice is inappropriate because of the inability of angiotensin-converting enzyme inhibitors to lower blood pressure in patients with low renin levels. Pleiotropic effects of angiotensin-converting enzyme inhibitors are unlikely to provide significant benefits in the absence of blood pressure reduction. Angiotensin-converting enzyme inhibitors should be discouraged for the majority of patients with primary aldosteronism, even in face of renal or cardiac disease) [Bubbar 2007]
Application in Homo sapiens: medicine (angioedema is a rare but potentially life-threatening adverse effect of angiotensin-converting enzyme inhibitors. Angioedema due to angiotensin-converting enzyme inhibitors usually appears during the first weeks of treatment. Late-onset anioedema is often unrecognized) [Garcia-Pavia 2007]; medicine (renin-angiotensin system-inhibiting drugs seem to protect against cancer in individuals with the DD genotype, which is associated with high levels of angiotensin I-converting enzyme) [van der Knaap 2008]; medicine (the expression level of G-protein coupled receptor kinase mRNA shows the severity of CHF. Angiotensin converting enzyme inhibitor abolishes the enhanced expression of G-protein coupled receptor kinase. Angiotensin converting enzyme inhibitor mediated transcriptional regulation of G-protein coupled receptor kinase gene documents a mechanism of beta-adrenergic receptor regulation, and may provide, at least in part, a potential mechanism responsible for the beneficial effect of angiotensin converting enzyme inhibitor in the treatment of congestive heart failure) [Oyama 2006]; medicine (pooled meta-analysis of randomized placebo-controlled trials suggests that tissue angiotensin-converting enzyme inhibitors modestly reduce the risk of myocardial infarction and cardiovascular death and tend to reduce overall mortality in diabetic patients without left ventricular systolic dysfunction or heart failure) [Saha 2008]; medicine (short-term ramipril treatment adequately reduces angiotensin-converting enzyme activity and blood pressure, but has no significant effects on insulin sensitivity, forearm blood flow, substrate fluxes across the forearm, whole-body substrate oxidation and intramuscular triacylglycerol content in obese insulinresistant subjects) [Goossens 2006]; medicine (patients who present to hospital after an overdose of angiotensin converting enzyme inhibitor should be considered for discharge if hypotension has not occurred within 6 h of ingestion) [Lucas 2006]; medicine (long-term compliance with beta-blockers, angiotensin-converting enzyme inhibitors, and statins after acute myocardial infarction) [Gislason 2006]; medicine (increased endothelial NO synthase expression and activity might contribute to the beneficial effects of angiotensin-converting enzyme inhibitor therapy in the treatment of coronary artery disease and heart failure) [Morawietz 2006]; medicine (although angioedema induced by angiotensin-converting enzyme inhibitor is a non-frequent side effect, primary care physicians should be aware of it, informing their patients about these complications and diagnosing it as early as possible) [Symvoulakis 2007]

References:
[Ondetti 1982] Ondetti, M.A.; Cushman, D.W. Enzymes of the renin-angiotensin system and their inhibitors (1982), Annu. Rev. Biochem., 51, 283-308.
[Wei 1991] Wei, L.; Alhenc-Gelas, F.; Soubrier, F.; Michaud, A.; Corvol, P.; Clauser, E. Expression and characterization of recombinant human angiotensin I-converting enzyme. Evidence for a C-terminal transmembrane anchor and for a proteolytic processing of the secreted recombinant and plasma enzymes (1991), J. Biol. Chem., 266, 5540-5546.
[Stewart 1981] Stewart, T.A.; Weare, J.A.; Erdös, E.G. Human peptidyl dipeptidase (converting enzyme, kininase II) (1981), Methods Enzymol., 80, 450-460.
[Deddish 1996] Deddish, P.A.; Wang, L.X.; Jackman, H.L.; Michel, B.; Wang, J.; Skidgel, R.A.; Erdös, E.G. Single-domain angiotensin I converting enzyme (kininase II): characterization and properties (1996), J. Pharmacol. Exp. Ther., 279, 1582-1589.
[Ryan 1988] Ryan, J.W. Angiotensin-converting enzyme, dipeptidyl carboxypeptidase I, and its inhibitors (1988), Methods Enzymol., 163, 194-210.
[Takeuchi 1989] Takeuchi, K.; Shimizu, T.; Ohishi, N.; Seyama, Y.; Takaku, F.; Yotsumoto, H. Purification of human lung angiotensin-converting enzyme by high-performance liquid chromatography: properties and N-terminal amino acid sequence (1989), J. Biochem., 106, 442-445.
[Miska 1988] Miska, W.; Croseck, H.; Schill, W.B. Kininase II from human seminal plasma. Isolation and properties (1988), Biol. Chem. Hoppe-Seyler, 369, 493-496.
[Ehlers 1988] Ehlers, M.R.W.; Kirsch, R.E. Catalysis of angiotensin I hydrolysis by human angiotensin-converting enzyme: effect of chloride and pH (1988), Biochemistry, 27, 5538-5544.
[Sakharov 1987a] Sakharov, I.Y.; Danilov, S.M.; Sukhova, N.V. Isolation of human liver angiotensin-converting enzyme by chromatofocusing (1987), Anal. Biochem., 166, 14-17.
[Sakharov 1987b] Sakharov, I.Y.; Danilov, S.M.; Dukhanina, E.A. Affinity chromatography and some properties of the angiotensin-converting enzyme from human heart (1987), Biochim. Biophys. Acta, 923, 143-149.
[Ehlers 1986] Ehlers, M.R.W.; Maeder, D.L.; Kirsch, R.E. Rapid affinity chromatographic purification of human lung and kidney angiotensin-converting enzyme with the novel N-carboxyalkyl dipeptide inhibitor N-[1(S)-carboxy-5-aminopentyl]glycylglycine (1986), Biochim. Biophys. Acta, 883, 361-372.
[Lanzillo 1985] Lanzillo, J.J.; Stevens, J.; Dasarathy, Y.; Yotsumoto, H.; Fanburg, B.L. Angiotensin-converting enzyme from human tissues. Physicochemical, catalytic, and immunological properties (1985), J. Biol. Chem., 260, 14938-14944.
[Taira 1985] Taira, H.; Mizutani, S.; Kurauchi, O.; Narita, O.; Tomoda, Y. Rapid purification of human placental angiotensin I converting enzyme by captopril affinity chromatography (1985), J. Chromatogr., 339, 399-403.
[Weare 1982] Weare, J.A.; Gafford, J.T.; Lu, H.S.; Erdös, E.G. Purification of human kidney angiotensin I converting enzyme using reverse-immunoadsorption chromatography (1982), Anal. Biochem., 123, 310-319.
[Corvol 1995] Corvol, P.; Williams, T.A.; Soubrier, F. Peptidyl dipeptidase A: angiotensin I-converting enzyme (1995), Methods Enzymol., 248, 283-305.
[Takada 1981] Takada, Y.; Hiwada, K.; Kokubu, T. Isolation and characterization of angiotensin converting enzyme from human kidney (1981), J. Biochem., 90, 1309-1319.
[Harris 1981] Harris, R.B.; Ohlsson, J.T.; Wilson, I.B. Purification of human serum angiotensin I-converting enzyme by affinity chromatography (1981), Anal. Biochem., 111, 227-234.
[Nishimura 1978] Nishimura, K.; Yoshida, N.; Hiwada, K.; Ueda, E.; Kokubu, T. Properties of three different forms of angiotensin I-converting enzyme from human lung (1978), Biochim. Biophys. Acta, 522, 229-237.
[Lanzillo 1977a] Lanzillo, J.J.; Fanburg, B.L. Angiotensin I converting enzyme from human plasma (1977), Biochemistry, 16, 5491-5495.
[Nishimura 1977] Nishimura, K.; Yoshida, N.; Hiwada, K.; Ueda, E.; Kokubu, T. Purification of angiotensin I-converting enzyme from human lung (1977), Biochim. Biophys. Acta, 483, 398-408.
[Lanzillo 1980] Lanzillo, J.J.; Polsky-Cynkin, R.; Fanburg, B.L. Large-scale purification of angiotensin I-converting enzyme from human plasma utilizing an immunoadsorbent affinity gel (1980), Anal. Biochem., 103, 400-407.
[Depierre 1978] Depierre, D.; Bargetzi, J.P.; Roth, M. Dipeptidyl carboxypeptidase from human seminal plasma (1978), Biochim. Biophys. Acta, 523, 469-476.
[Miska 1990] Miska, W.; Croseck, H.; Schill, W.B. Proteins of the kallikrein-kinin system in human semen. Isolation and properties of kininase II (1990), Andrologia, 22 Suppl 1, 178-184.
[Gordon 2003] Gordon, K.; Redelinghuys, P.; Schwager, S.L.; Ehlers, M.R.; Papageorgiou, A.C.; Natesh, R.; Acharya, K.R.; Sturrock, E.D. Deglycosylation, processing and crystallization of human testis angiotensin-converting enzyme (2003), Biochem. J., 371, 437-442.
[Araujo 2000] Araujo, M.C.; Melo, R.L.; Cesari, M.H.; Juliano, M.A.; Juliano, L.; Carmona, A.K. Peptidase specificity characterization of C- and N-terminal catalytic sites of angiotensin I-converting enzyme (2000), Biochemistry, 39, 8519-8525.
[Natesh 2003] Natesh, R.; Schwager, S.L.; Sturrock, E.D.; Acharya, K.R. Crystal structure of the human angiotensin-converting enzyme-lisinopril complex (2003), Nature, 421, 551-554.
[Nikolaeva 2006] Nikolaeva, M.A.; Balyasnikova, I.V.; Alexinskaya, M.A.; Metzger, R.; Franke, F.E.; Albrecht, R.F.2nd.; Kulakov, V.I.; Sukhikh, G.T.; Danilov, S.M. Testicular isoform of angiotensin I-converting enzyme (ACE, CD143) on the surface of human spermatozoa: revelation and quantification using monoclonal antibodies (2006), Am. J. Reprod. Immunol., 55, 54-68.
[Sturrock 2004] Sturrock, E.D.; Natesh, R.; van Rooyen, J.M.; Acharya, K.R. Structure of angiotensin I-converting enzyme (2004), Cell. Mol. Life Sci., 61, 2677-2686.
[Fleming 2006] Fleming, I. Signaling by the angiotensin-converting enzyme (2006), Circ. Res., 98, 887-896.
[Nielsen 2006] Nielsen, E.W.; Gramstad, S. Angioedema from angiotensin-converting enzyme (ACE) inhibitor treated with complement 1 (C1) inhibitor concentrate (2006), Acta Anaesthesiol. Scand., 50, 120-122.
[Rodrigues 2007] Rodrigues, A.M.; Hueb, M.; Nery, A.F.; Fontes, C.J. Possible cardioprotective effect of angiotensin-converting enzyme inhibitors during treatment of American tegumentary leishmaniasis with meglumine antimoniate (2007), Acta Trop., 102, 113-118.
[McMurray 2006] McMurray, J.J.; Young, J.B.; Dunlap, M.E.; Granger, C.B.; Hainer, J.; Michelson, E.L.; Earle, S.; Olofsson, B.; Ostergren, J.; Yusuf, S.; Swedberg, K.; Pfeffer, M.A.; Pfeffer, M.A. Relationship of dose of background angiotensin-converting enzyme inhibitor to the benefits of candesartan in the Candesartan in heart failure: assessment of reduction in mortality and morbidity (CHARM)-added trial (2006), Am. Heart J., 151, 985-991.
[Bowen 2008] Bowen, M.E.; Ray, W.A.; Arbogast, P.G.; Ding, H.; Cooper, W.O. Increasing exposure to angiotensin-converting enzyme inhibitors in pregnancy (2008), Am. J. Obstet. Gynecol., 198, 291.e1-291.e5.
[Bubbar 2007] Bubbar, C.D.; Blackburn, D.F.; Wilson, M.P.; Wilson, T.W. Angiotensin-converting enzyme inhibitors and angiotensin receptor blockers in hypertension due to primary aldosteronism: a case for exclusion (2007), Ann. Pharmacother., 41, 129-132.
[Corradi 2007] Corradi, H.R.; Chitapi, I.; Sewell, B.T.; Georgiadis, D.; Dive, V.; Sturrock, E.D.; Acharya, K.R. The structure of testis angiotensin-converting enzyme in complex with the C domain-specific inhibitor RXPA380 (2007), Biochemistry, 46, 5473-5478.
[Woodman 2006] Woodman, Z.L.; Schwager, S.L.; Redelinghuys, P.; Chubb, A.J.; van der Merwe, E.L.; Ehlers, M.R.; Sturrock, E.D. Homologous substitution of ACE C-domain regions with N-domain sequences: effect on processing, shedding, and catalytic properties (2006), Biol. Chem., 387, 1043-1051.
[Garcia-Pavia 2007] Garcia-Pavia, P.; Tomas, J.M.; Alonso-Pulpon, L. Late-onset angioedema due to an angiotensin-converting enzyme inhibitor (2007), Can. J. Cardiol., 23, 315-316.
[van der Knaap 2008] van der Knaap, R.; Siemes, C.; Coebergh, J.W.; van Duijn, C.M.; Hofman, A.; Stricker, B.H. Renin-angiotensin system inhibitors, angiotensin I-converting enzyme gene insertion/deletion polymorphism, and cancer: the Rotterdam study (2008), Cancer, 112, 748-757.
[Oyama 2006] Oyama, N.; Urasawa, K.; Kaneta, S.; Sakai, H.; Saito, T.; Takagi, C.; Yoshida, I.; Kitabatake, A.; Tsutsui, H. Angiotensin converting enzyme inhibitors attenuated the expression of G-protein coupled receptor kinases in heart failure patients (2006), Circ. J., 70, 362-363.
[Saha 2008] Saha, S.A.; Molnar, J.; Arora, R.R. Tissue angiotensin-converting enzyme inhibitors for the prevention of cardiovascular disease in patients with diabetes mellitus without left ventricular systolic dysfunction or clinical evidence of heart failure: a pooled meta-analysis of randomized place (2008), Diabetes Obes. Metab., 10, 41-52.
[Goossens 2006] Goossens, G.H.; Blaak, E.E.; Schiffers, P.M.; Saris, W.H.; Baak, M.A. Effect of short-term ACE inhibitor treatment on peripheral insulin sensitivity in obese insulin-resistant subjects (2006), Diabetologia, 49, 3009-3016.
[Lucas 2006] Lucas, C.; Christie, G.A.; Waring, W.S. Rapid onset of haemodynamic effects after angiotensin converting enzyme-inhibitor overdose: implications for initial patient triage (2006), Emerg. Med. J., 23, 854-857.
[Gislason 2006] Gislason, G.H.; Rasmussen, J.N.; Abildstrom, S.Z.; Gadsboll, N.; Buch, P.; Friberg, J.; Rasmussen, S.; Kober, L.; Stender, S.; Madsen, M.; Torp-Pedersen, C. Long-term compliance with beta-blockers, angiotensin-converting enzyme inhibitors, and statins after acute myocardial infarction (2006), Eur. Heart J., 27, 1153-1158.
[Morawietz 2006] Morawietz, H.; Rohrbach, S.; Rueckschloss, U.; Schellenberger, E.; Hakim, K.; Zerkowski, H.R.; Kojda, G.; Darmer, D.; Holtz, J. Increased cardiac endothelial nitric oxide synthase expression in patients taking angiotensin-converting enzyme inhibitor therapy (2006), Eur. J. Clin. Invest., 36, 705-712.
[Symvoulakis 2007] Symvoulakis, E.K.; Kyrmizakis, D.E.; Drivas, E.I.; Bizakis, J.; Velegrakis, G.A.; Lionis, C. Angiotensin-converting enzyme inhibitor (ACE-I) - and angiotensin receptor blocker (ARB)-related angioedema: a neglected issue in daily practice in Greece (2007), Eur. J. Gen. Pract., 13, 239-241.
[Corradi 2006] Corradi, H.R.; Schwager, S.L.; Nchinda, A.T.; Sturrock, E.D.; Acharya, K.R. Crystal structure of the N domain of human somatic angiotensin I-converting enzyme provides a structural basis for domain-specific inhibitor design (2006), J. Mol. Biol., 357, 964-974.
[Vamvakas 2007] Vamvakas, S.S.; Leondiadis, L.; Pairas, G.; Manessi-Zoupa, E.; Spyroulias, G.A.; Cordopatis, P. Expression, purification, and physicochemical characterization of the N-terminal active site of human angiotensin-I converting enzyme (2007), J. Pept. Sci., 13, 31-36.
[Watermeyer 2008] Watermeyer, J.M.; Kroeger, W.L.; O'Neill, H.G.; Sewell, B.T.; Sturrock, E.D. Probing the basis of domain-dependent inhibition using novel ketone inhibitors of angiotensin-converting enzyme (2008), Biochemistry, 47, 5942-5950.
[Kohlstedt 2009] Kohlstedt, K.; Gershome, C.; Trouvain, C.; Hofmann, W.K.; Fichtlscherer, S.; Fleming, I. Angiotensin-converting enzyme (ACE) inhibitors modulate cellular retinol-binding protein 1 and adiponectin expression in adipocytes via the ACE-dependent signaling cascade (2009), Mol. Pharmacol., 75, 685-692.
[Watermeyer 2010] Watermeyer, J.M.; Kroeger, W.L.; ONeill, H.G.; Sewell, B.T.; Sturrock, E.D. Characterization of domain-selective inhibitor binding in angiotensin-converting enzyme using a novel derivative of lisinopril (2010), Biochem. J., 428, 67-74.
[Bas 2010b] Bas, M.; Hoffmann, T.K.; Tiemann, B.; Dao, V.T.; Bantis, C.; Balz, V.; Schultz-Coulon, H.J.; Stark, T.; Schuler, P.; Greve, J.; Ivens, K.; Bier, H.; Kojda, G. Potential genetic risk factors in angiotensin-converting enzyme-inhibitor-induced angio-oedema (2010), Br. J. Clin. Pharmacol., 69, 179-186.
[Algasham 2009] Algasham, A.; Ismail, H.; Dewaidar, M.; Settin, A.A. Methylenetetrahydrofolate reductase and angiotensin-converting enzyme gene polymorphisms among Saudi population from Qassim region (2009), Genet. Test. Mol. Biomarkers, 13, 817-820.
[Erdoes 2010] Erdoes, E.G.; Tan, F.; Skidgel, R.A. Angiotensin I-converting enzyme inhibitors are allosteric enhancers of kinin B1 and B2 receptor function (2010), Hypertension, 55, 214-220.
[Guang 2009b] Guang, C.; Phillips, R.D. Plant food-derived angiotensin I converting enzyme inhibitory peptides (2009), J. Agric. Food Chem., 57, 5113-5120.
[Balti 2010] Balti, R.; Nedjar-Arroume, N.; Adje, E.Y.; Guillochon, D.; Nasri, M. Analysis of novel angiotensin I-converting enzyme inhibitory peptides from enzymatic hydrolysates of cuttlefish (Sepia officinalis) muscle proteins (2010), J. Agric. Food Chem., 58, 3840-3846.
[Jullien 2010] Jullien, N.; Makritis, A.; Georgiadis, D.; Beau, F.; Yiotakis, A.; Dive, V. Phosphinic tripeptides as dual angiotensin-converting enzyme C-domain and endothelin-converting enzyme-1 inhibitors (2010), J. Med. Chem., 53, 208-220.
[Jimsheena 2010] Jimsheena, V.K.; Gowda, L.R. Arachin derived peptides as selective angiotensin I-converting enzyme (ACE) inhibitors: structure-activity relationship (2010), Peptides, 31, 1165-1176.
[Gordon 2010] Gordon, K.; Balyasnikova, I.V.; Nesterovitch, A.B.; Schwartz, D.E.; Sturrock, E.D.; Danilov, S.M. Fine epitope mapping of monoclonal antibodies 9B9 and 3G8 to the N domain of angiotensin-converting enzyme (CD143) defines a region involved in regulating angiotensin-converting enzyme dimerization and shedding (2010), Tissue Antigens, 75, 136-150.
[Lo 2013] Lo, J.; Patel, V.B.; Wang, Z.; Levasseur, J.; Kaufman, S.; Penninger, J.M.; Oudit, G.Y. Angiotensin-converting enzyme 2 antagonizes angiotensin II-induced pressor response and NADPH oxidase activation in Wistar-Kyoto rats and spontaneously hypertensive rats (2013), Exp. Physiol., 98, 109-122.
[Masuyer 2014] Masuyer, G.; Akif, M.; Czarny, B.; Beau, F.; Schwager, S.L.; Sturrock, E.D.; Isaac, R.E.; Dive, V.; Acharya, K.R. Crystal structures of highly specific phosphinic tripeptide enantiomers in complex with the angiotensin-I converting enzyme (2014), FEBS J., 281, 943-956.
[Darewicz 2014] Darewicz, M.; Borawska, J.; Vegarud, G.E.; Minkiewicz, P.; Iwaniak, A. Angiotensin I-converting enzyme (ACE) inhibitory activity and ACE inhibitory peptides of salmon (Salmo salar) protein hydrolysates obtained by human and porcine gastrointestinal enzymes (2014), Int. J. Mol. Sci., 15, 14077-14101.
[Hocharoen 2013] Hocharoen, L.; Joyner, J.C.; Cowan, J.A. N- versus C-domain selectivity of catalytic inactivation of human angiotensin converting enzyme by lisinopril-coupled transition metal chelates (2013), J. Med. Chem., 56, 9826-9836.
[Masuyer 2012] Masuyer, G.; Schwager, S.L.; Sturrock, E.D.; Isaac, R.E.; Acharya, K.R. Molecular recognition and regulation of human angiotensin-I converting enzyme (ACE) activity by natural inhibitory peptides (2012), Sci. Rep., 2, 717.
[Bhaskar 2019] Bhaskar, B.; Ananthanarayan, L.; Jamdar, S.N. Effect of enzymatic hydrolysis on the functional, antioxidant, and angiotensin I-converting enzyme (ACE) inhibitory properties of whole horse gram flour (2019), Food Sci. Biotechnol., 28, 43-52 .
[Kryukova 2015] Kryukova, O.V.; Tikhomirova, V.E.; Golukhova, E.Z.; Evdokimov, V.V.; Kalantarov, G.F.; Trakht, I.N.; Schwartz, D.E.; Dull, R.O.; Gusakov, A.V.; Uporov, I.V.; Kost, O.A.; Danilov, S.M. Tissue specificity of human angiotensin I-converting enzyme (2015), PLoS ONE, 10, e0143455 .
[Lubbe 2022] Lubbe, L.; Sewell, B.T.; Woodward, J.D.; Sturrock, E.D. Cryo-EM reveals mechanisms of angiotensin I-converting enzyme allostery and dimerization (2022), EMBO J., 41, e110550 .